# IMP21 regulon

Organism: Saccharomyces cerevisiae S288c
Source: YEASTRACT+
Targets: 5 genes: 0 with DNA binding evidence, 5 with expression evidence, 0 with both
Sign: positive means that the factor raises the gene's expression

Northern blot - wt vs TF mutant (indirect evidence; Alberti 2003, PMID 14558142). Strain S288c. Condition: YPGal medium; mid-log phase. Genes positively regulated (4):
PGM2, GAL4, GAL7, GAL1

lacZ - wt vs TF mutant (indirect evidence; Alberti 2003, PMID 14558142). Strain S288c. Condition: YPD medium; mid-log phase. Genes positively regulated (1):
LAP3

Systematic name: YIL154C
Product: Imp21p
